Organism: Escherichia coli K-12 MG1655
Location: Cytoplasm (Probable)
General function: Involved in protein-N(PI)-phosphohistidine-sugar phosphotransferase activity
Specific function: The phosphoenolpyruvate-dependent sugar phosphotransferase system (sugar PTS), a major carbohydrate active -transport system, catalyzes the phosphorylation of incoming sugar substrates concomitantly with their translocation across the cell membrane. This system is involved in glucitol/sorbitol transport

Reactions:
Protein N(pi)-phospho-L-histidine + Sugar <=> Protein histidine + Sugar phosphate (R03076)
Protein N(pi)-phospho-L-histidine + Sorbitol <=> Protein histidine + Sorbitol-6-phosphate
Protein EIIA N(pi)-phospho-L-histidine + protein EIIB => protein EIIA + protein EIIB N(pi)-phospho-L-histidine/cysteine

Metabolites:
Phosphoenolpyruvic acid; Pyruvic acid; Sorbitol; Sorbitol 6-phosphate; Sorbitol-6-phosphate

Gene Ontology:
Component: cell part; cytoplasm; intracellular part
Function: carbohydrate transmembrane transporter activity; protein-N(PI)-phosphohistidine-sugar phosphotransferase activity; substrate-specific transmembrane transporter activity; transmembrane transporter activity; transporter activity
Process: carbohydrate transport; establishment of localization; phosphoenolpyruvate-dependent sugar phosphotransferase system; transport

References:
PMID 9278503, PMID 1630305, PMID 16738553, PMID 3553176, PMID 9205837

Protein: Glucitol/sorbitol-specific phosphotransferase enzyme IIA component (srlB, b2704, UniProt P05706); also called EIIA-Gut, EIII-Gut, PTS system glucitol/sorbitol-specific EIIA component